Calcineurin subunit B type 2 (gene PPP3R2, UniProt Q2TBI5, BMDBP01302)

Organism: Bos taurus
Type: enzyme
General function: Involved in calcium ion binding
Specific function: Regulatory subunit of calcineurin, a calcium-dependent, calmodulin stimulated protein phosphatase. Confers calcium sensitivity.

Associated metabolites:
Calcium